Pathway figure: MTOR regulation of oRG morphology
Paper: mTOR signaling regulates the morphology and migration of outer radial glia in developing human cortex. Madeline G Andrews, et al. eLife. 2020;9:e58737. PMC7467727, F5
Automatic matches of the figure's words to Homo sapiens gene names (unchecked): MTOR, CP, CDC42

Caption: (A) Simplified model of mTOR signaling pathway activating the GTPases, CDC42 and RAC1 to regulate actin dynamics. (B) During normal development appropriate levels of mTOR signaling regulate oRG morphology, basal process length and migration behavior through activation of CDC42 and its targets, CFL1 and ACTR2. (C) When mTOR signaling is dysregulated the basal process is truncated and oRG cells have decreased levels of F-actin, CDC42, CFL1, and ACTR2. The oRG cells are mispositioned, the basal process does not reach the pial surface, and the glial scaffold is disrupted.
